BioModels MODEL1204280038: Sarma2012 - Interaction topologies of MAPK cascade (M2_K2_QSS_PSEQ)

Publication: PMID 22748295

Sarma2012 - Interaction topologies of MAPK cascade (M2_K2_QSS_PSEQ)
The paper presents the various interaction topologies between the kinases and phosphatases of MAPK cascade. They are represented as M1, M2, M3 and M4. The kinases of the cascades are MKKK, MKK and MK, and Phos1, Phos2 and Phos3 are phosphatases of the system. All three kinases in a M1 type network have specific phosphatases Phos1, Phos2 and Phos3 for the dephosphorylation process. In a M2 type system, kinases MKKK and MKK are dephosphorylated by Phos1 and MK is dephosphorylated by Phos2. The architecture of system like M3 is such that MKKK gets dephosphorylated by Phos1, whereas Phos2 dephosphorylates both MKK and MK. Finally, the MAPK cascade exhibiting more complex design of interaction such as M4 is such that MKKK and MKK are dephosphorylated by Phos1 whereas MKK and MK are dephosphorylated by Phos2. In addition, as it is plausible that the kinases can sequester their respective phosphatases by binding to them, this is considered in the design of the systems (PSEQ-sequestrated system; USEQ-Unsequestrated system). The robustness of different interaction designs of the systems is checked, considering both MichaelisMenten type kinetics (K1) and elementary mass action kinetics (K2). In the living systems, the MAPK cascade transmit both short and long duration signals where short duration signals trigger proliferation and long duration signals trigger cell differentiation. These signal variants are considered to interpret the systems behaviour. It is also tested how the robustness and signal response behaviour of K2 models are affected when K2 assumes quasi steady state (QSS). The combinations of the above variants resulted in 40 models (MODEL1204280001-40). All these 40 models are available from BioModels Database .
Models that correspond to type M4 with mass-action kinetics K2, in four condition 1) USEQ [ MODEL1204280020 - M4_K2_USEQ], 2) PSEQ [ MODEL1204280024 - M4_K2_PSEQ], 3) QSS_USEQ [ MODEL1204280036 - M4_K2_QSS_USEQ] and 4) QSS_PSEQ [ MODEL1204280040 - M4_K2_QSS_PSEQ] are available from the curated branch. The remaining 36 models can be accessed from the non-curated branch.
This model [ MODEL1204280038 - M2_K2_QSS_PSEQ] correspond to type M2 with mass action kinetics K2, in QSS (quasi steady state) and PSEQ (sequestrated ) condition. This model can accessed from the non-curated branch of BioModels Database .
This model is described in the article:
Different designs of kinase-phosphatase interactions and phosphatase sequestration shapes the robustness and signal flow in the MAPK cascade.
Sarma U, Ghosh I.
BMC Syst Biol. 2012 Jul 2;6(1):82.
Abstract:
ABSTRACT:
BACKGROUND: The three layer mitogen activated protein kinase (MAPK) signaling cascade exhibits different designs of interactions between its kinases and phosphatases. While the sequential interactions between the three kinases of the cascade are tightly preserved, the phosphatases of the cascade, such as MKP3 and PP2A, exhibit relatively diverse interactions with their substrate kinases. Additionally, the kinases of the MAPK cascade can also sequester their phosphatases. Thus, each topologically distinct interaction design of kinases and phosphatases could exhibit unique signal processing characteristics, and the presence of phosphatase sequestration may lead to further fine tuning of the propagated signal. RESULTS:
We have built four models of the MAPK cascade, each model with identical kinase-kinase interactions but unique kinases-phosphatases interactions. Our simulations unravelled that MAPK cascade's robustness to external perturbations is a function of nature of interaction between its kinases and phosphatases. The cascade's output robustness was enhanced when phosphatases were sequestrated by their target kinases. We uncovered a novel implicit/hidden negative feedback loop from the phosphatase MKP3 to its upstream kinase Raf-1, in a cascade resembling the B cell MAPK cascade. Notably, strength of the feedback loop was reciprocal to the strength of phosphatases' sequestration and stronger sequestration abolished the feedback loop completely. An experimental method to verify the presence of the feedback loop is also proposed. We further showed, when the models were activated by transient signal, memory (total time taken by the cascade output to reach its unstimulated level after removal of signal) of a cascade was determined by the specific designs of interaction among its kinases and phosphatases. CONCLUSIONS:
Differences in interaction designs among the kinases and phosphatases can differentially shape the robustness and signal response behaviour of the MAPK cascade and phosphatase sequestration dramatically enhances the robustness to perturbations in each of the cascade. An implicit negative feedback loop was uncovered from our analysis and we found that strength of the negative feedback loop is reciprocally related to the strength of phosphatase sequestration. Duration of output phosphorylation in response to a transient signal was also found to be determined by the individual cascade's kinase-phosphatase interaction design.

Compartments: compartment (size 1)

Species
- MKKK: symbol species_1; initial 300
- MKKK_P: symbol species_2; initial 0
- MKK: symbol species_3; initial 1200
- MKK_P: symbol species_4; initial 0
- MKK_PP: symbol species_5; initial 0
- MK: symbol species_6; initial 1200
- MK_P: symbol species_7; initial 0
- MK_PP: symbol species_8; initial 0
- P1: symbol species_9; initial 100
- P3: symbol species_11; initial 200
- Sig: symbol species_10; initial 20

Reactions
1. 1: MKKK => MKKK_P
   modifiers: Sig (raises the rate), MKKK
   rate = compartment_1 * function_1(species_1, parameter_1, species_10, k1)
   with k1 = 1
2. 2: MKKK_P => MKKK
   modifiers: P1 (raises the rate), MKK (lowers the rate), MKK_P (lowers the rate), MK_PP (lowers the rate), MKKK, MKKK_P
   rate = compartment_1 * function_2(species_2, parameter_2, k2, species_9, species_3, species_4, species_8, species_1, parameter_11, parameter_5, parameter_6)
   with k2 = 0.086
3. 3: MKK => MKK_P
   modifiers: MKKK_P (raises the rate), MKK_P, MKK
   rate = compartment_1 * function_3(k3, species_2, species_3, parameter_3, species_4, parameter_4)
   with k3 = 0.01
4. 4: MKK_P => MKK_PP
   modifiers: MKKK_P (raises the rate), MKK (lowers the rate), MKK_P
   rate = compartment_1 * function_4(k4, species_2, species_4, parameter_4, species_3, parameter_3)
   with k4 = 15
5. 5: MKK_PP => MKK_P
   modifiers: MKK_P, MKK (lowers the rate), MKKK_P (lowers the rate), P1 (raises the rate), MKKK (lowers the rate), MKK_PP
   rate = compartment_1 * function_5(k5, species_5, parameter_5, species_4, species_3, species_2, species_9, parameter_2, species_1, parameter_11, parameter_6)
   with k5 = 0.092
6. 6: MKK_P => MKK
   modifiers: MKK_PP (lowers the rate), MKK, MKKK_P (lowers the rate), P1 (raises the rate), MKKK (lowers the rate), MKK_P
   rate = compartment_1 * function_6(k6, species_4, parameter_6, species_5, species_3, species_2, species_9, parameter_2, species_1, parameter_11, parameter_5)
   with k6 = 0.086
7. 7: MK => MK_P
   modifiers: MKK_PP (raises the rate), MK_P, MK
   rate = compartment_1 * function_7(k7, species_5, species_6, parameter_7, species_7, parameter_8)
   with k7 = 0.01
8. 8: MK_P => MK_PP
   modifiers: MKK_PP (raises the rate), MK (lowers the rate), MK_P
   rate = compartment_1 * function_8(k7, species_5, species_7, parameter_8, species_6, parameter_7)
   with k7 = 15
9. 9: MK_PP => MK_P
   modifiers: MK_P, MK (lowers the rate), P3 (raises the rate), MK_PP
   rate = compartment_1 * function_9(k9, species_8, parameter_9, species_7, species_6, species_11, parameter_10, parameter_12)
   with k9 = 0.092
10. 10: MK_P => MK
   modifiers: MK_PP (lowers the rate), MK, P3 (raises the rate), MK_P
   rate = compartment_1 * function_10(k10, species_7, parameter_10, species_8, species_6, species_11, parameter_9, parameter_12)
   with k10 = 0.086

Functions
- function_10(k10, MK_P, K10, MK_PP, MK, P3, K9, Kse2) = k10 * P3 * MK_P / K10 / (1 + MK_PP / K9 + MK_P / K10 + MK / Kse2)
- function_3(k3, MKKK_P, MKK, K3, MKK_P, K4) = k3 * MKKK_P * MKK / K3 / (1 + MKK / K3 + MKK_P / K4)
- function_5(k5, MKK_PP, K5, MKK_P, MKK, MKKK_P, P1, K2, MKKK, Kse1, K6) = k5 * P1 * MKK_PP / K5 / (1 + MKKK_P / K2 + MKKK / Kse1 + MKK_PP / K5 + MKK_P / K6 + MKK / Kse1)
- function_6(k6, MKK_P, K6, MKK_PP, MKK, MKKK_P, P1, K2, MKKK, Kse1, K5) = k6 * P1 * MKK_P / K6 / (1 + MKKK_P / K2 + MKKK / Kse1 + MKK_PP / K5 + MKK_P / K6 + MKK / Kse1)
- function_2(MKKK_P, K2, k2, P1, MKK, MKK_P, MKK_PP, MKKK, Kse1, K5, K6) = k2 * P1 * MKKK_P / K2 / (1 + MKKK_P / K2 + MKKK / Kse1 + MKK / Kse1 + MKK_P / K6 + MKK_PP / K5)
- function_7(k7, MKK_PP, MK, K7, MK_P, K8) = k7 * MKK_PP * MK / K7 / (1 + MK / K7 + MK_P / K8)
- function_9(k9, MK_PP, K9, MK_P, MK, P3, K10, Kse2) = k9 * P3 * MK_PP / K9 / (1 + MK_PP / K9 + MK_P / K10 + MK / Kse2)
- function_4(k4, MKKK_P, MKK_P, K4, MKK, K3) = k4 * MKKK_P * MKK_P / K4 / (1 + MKK / K3 + MKK_P / K4)
- function_8(k7, MKK_PP, MK_P, K8, MK, K7) = k7 * MKK_PP * MK_P / K8 / (1 + MK / K7 + MK_P / K8)
- function_1(MKKK, K1, Sig, k1) = Sig * k1 * MKKK / (K1 + MKKK)

Parameters
parameter_1 (K1) = 100; parameter_2 (K2) = 54.3; parameter_3 (K3) = 50.5; parameter_4 (K4) = 500; parameter_5 (K5) = 26.6; parameter_6 (K6) = 108.6; parameter_7 (K7) = 50.5; parameter_8 (K8) = 500; parameter_9 (K9) = 24.6; parameter_10 (K10) = 108.6; parameter_11 (Kse1) = 0.06; parameter_12 (Kse2) = 0.06

Events
- event_1: when time > 60000, set species_10 = 0